E3 ubiquitin ligase: CDC20 (ubiquitin-protein transferase activating protein CDC20)
Species: Saccharomyces cerevisiae
Database: UbiBrowser, known E3 ligase substrates
Description: E3 family: CDC20

Substrates (10):
- ACM1 (Acm1p): PMID 22199232
- CLB2 (B-type cyclin CLB2): PMID 22199232
- CLB3 (B-type cyclin CLB3): PMID 22199232
- CLB5 (B-type cyclin CLB5): PMID 22199232
- HSL1 (protein kinase HSL1): PMID 22199232
- KIP1 (Kip1p): PMID 22199232
- MPS1 (serine/threonine/tyrosine protein kinase MPS1): PMID 22199232
- PDS1 (securin): PMID 22199232
- SPO13 (Spo13p): PMID 22199232
- UME6 (DNA-binding transcriptional regulator UME6): PMID 22199232
